carexinol A
Bos taurus, Comparative Toxicogenomics Database, MeSH C000624218

Carexinol A results in decreased activity of protein:
- ARG1 (PMID 28837342)
